Organism: Escherichia coli O139:H28 (strain E24377A / ETEC)

Sub-pathway: L-serine from 3-phospho-D-glycerate
Step 2 of 3: Phosphoserine aminotransferase, gene serC (EcE24377A_1004), UniProt A7ZJZ6, EC 2.6.1.52
  O-phospho-L-serine + 2-oxoglutarate = 3-phosphooxypyruvate + L-glutamate [RHEA:14329]
  4-(phosphooxy)-L-threonine + 2-oxoglutarate = (R)-3-hydroxy-2-oxo-4-phosphooxybutanoate + L-glutamate [RHEA:16573]
  Cofactors: pyridoxal 5'-phosphate
  Location: Cytoplasm
  Function: Catalyzes the reversible conversion of 3-phosphohydroxypyruvate to phosphoserine and of 3-hydroxy-2-oxo-4-phosphonooxybutanoate to phosphohydroxythreonine.
  Evidence for the pathway: by sequence model

Pathway: L-serine biosynthesis (amino-acid biosynthesis) in Escherichia coli O139:H28 (strain E24377A / ETEC).
